MNXR202608: reaction in the MetaNetX namespace

Reaction: GDP + an alpha-L-Fuc-(1->2)-beta-D-Gal-(1->4)-[alpha-L-Fuc-(1->3)]-beta-D-GlcNAc derivative = GDP-beta-L-fucose + an alpha-L-Fuc-(1->2)-beta-D-Gal-(1->4)-beta-D-GlcNAc derivative
Not balanced or not checked.
Compounds:
- GDP (MNXM1103285; chebi:58189), C10H12N5O11P2, charge -3, SMILES NC1=NC2=C(N=CN2[C@@H]2O[C@H](COP(=O)([O-])OP(=O)([O-])[O-])[C@@H](O)[C@H]2O)C(=O)N1
- an alpha-L-Fuc-(1->2)-beta-D-Gal-(1->4)-[alpha-L-Fuc-(1->3)]-beta-D-GlcNAc derivative (MNXM1561285; chebi:195560), C26H44NO19*, charge 0, SMILES [*]O[C@@H]1O[C@H](CO)[C@@H](O[C@@H]2O[C@H](CO)[C@H](O)[C@H](O)[C@H]2O[C@@H]2O[C@@H](C)[C@@H](O)[C@@H](O)[C@@H]2O)[C@H](O[C@@H]2O[C@@H](C)[C@@H](O)[C@@H](O)[C@@H]2O)[C@H]1NC(C)=O
- GDP-beta-L-fucose (MNXM1364176; chebi:57273), C16H23N5O15P2, charge -2, SMILES C[C@@H]1O[C@H](OP(=O)([O-])OP(=O)([O-])OC[C@H]2O[C@@H](N3C=NC4=C3N=C(N)NC4=O)[C@H](O)[C@@H]2O)[C@@H](O)[C@H](O)[C@@H]1O
- an alpha-L-Fuc-(1->2)-beta-D-Gal-(1->4)-beta-D-GlcNAc derivative (MNXM163304; chebi:133510), C20H34NO15*, charge 0, SMILES [*]O[C@@H]1O[C@H](CO)[C@@H](O[C@@H]2O[C@H](CO)[C@H](O)[C@H](O)[C@H]2O[C@@H]2O[C@@H](C)[C@@H](O)[C@@H](O)[C@@H]2O)[C@H](O)[C@H]1NC(C)=O

The same reaction in each source database:
- Rhea 77191: an alpha-L-Fuc-(1->2)-beta-D-Gal-(1->4)-beta-D-GlcNAc derivative + GDP-beta-L-fucose = an alpha-L-Fuc-(1->2)-beta-D-Gal-(1->4)-[alpha-L-Fuc-(1->3)]-beta-D-GlcNAc derivative + GDP + H(+)
